Vacuolar protein sorting-associated protein 29 (gene VPS29, UniProt Q9UBQ0, HMDBP12004, locus 12q24); also called hVPS29, PEP11 homolog, Vesicle protein sorting 29

Organism: Homo sapiens
Specific function: Essential component of the retromer complex, a complex required to retrieve lysosomal enzyme receptors (IGF2R and M6PR) from endosomes to the trans-Golgi network. Also required to regulate transcytosis of the polymeric immunoglobulin receptor (pIgR-pIgA). Has low protein phosphatase activity towards a serine-phosphorylated peptide derived from IGF2R (in vitro).
Domains: Metallophos_2 (PF12850)

Reactions:
O-phospho-L(or D)-serine + Water = L(or D)-serine + Phosphate (experimental data)

Associated metabolites:
Water; Phosphate

Gene Ontology:
Biological process: protein transport
Cellular component: endosome; endosome membrane
Molecular function: metal ion binding; phosphoserine phosphatase activity